Reaction: GDP + an N-acetyl-alpha-D-galactosaminyl-(1,3)[alpha-L-fucosyl-(1,2)]-beta-D-galactosyl-(1,3)-[alpha-L-fucosyl-(1,4)]-N-acetyl-beta-D-glucosamine-(1->protein] = GDP-beta-L-fucose + an A type 1 histo-blood group antigen
Not balanced or not checked.
Compounds:
- GDP (MNXM1103285; chebi:58189), C10H12N5O11P2, charge -3, SMILES NC1=NC2=C(N=CN2[C@@H]2O[C@H](COP(=O)([O-])OP(=O)([O-])[O-])[C@@H](O)[C@H]2O)C(=O)N1
- an N-acetyl-alpha-D-galactosaminyl-(1,3)[alpha-L-fucosyl-(1,2)]-beta-D-galactosyl-(1,3)-[alpha-L-fucosyl-(1,4)]-N-acetyl-beta-D-glucosamine-(1->protein] (MNXM167007; metacycM:Type-ALeb-antigen), C34H57N2O24*, charge 0, SMILES [*]O[C@@H]1O[C@H](CO)[C@@H](O[C@@H]2O[C@@H](C)[C@@H](O)[C@@H](O)[C@@H]2O)[C@H](O[C@@H]2O[C@H](CO)[C@H](O)[C@H](O[C@H]3O[C@H](CO)[C@H](O)[C@H](O)[C@H]3NC(C)=O)[C@H]2O[C@@H]2O[C@@H](C)[C@@H](O)[C@@H](O)[C@@H]2O)[C@H]1NC(C)=O
- GDP-beta-L-fucose (MNXM1364176; chebi:57273), C16H23N5O15P2, charge -2, SMILES C[C@@H]1O[C@H](OP(=O)([O-])OP(=O)([O-])OC[C@H]2O[C@@H](N3C=NC4=C3N=C(N)NC4=O)[C@H](O)[C@@H]2O)[C@@H](O)[C@H](O)[C@@H]1O
- an A type 1 histo-blood group antigen (MNXM164530; metacycM:Type-1-A-antigen), C28H47N2O20*, charge 0, SMILES [*]O[C@@H]1O[C@H](CO)[C@@H](O)[C@H](O[C@@H]2O[C@H](CO)[C@H](O)[C@H](O[C@H]3O[C@H](CO)[C@H](O)[C@H](O)[C@H]3NC(C)=O)[C@H]2O[C@@H]2O[C@@H](C)[C@@H](O)[C@@H](O)[C@@H]2O)[C@H]1NC(C)=O

The same reaction in each source database:
- MetaCyc: GDP-beta-L-fucose + an A type 1 histo-blood group antigen => an N-acetyl-alpha-D-galactosaminyl-(1,3)[alpha-L-fucosyl-(1,2)]-beta-D-galactosyl-(1,3)-[alpha-L-fucosyl-(1,4)]-N-acetyl-beta-D-glucosamine-(1->protein] + GDP + H+
- ModelSEED: GDP-beta-L-fucose + Type-1-A-antigen = GDP + Type-ALeb-antigen

Names: 3-galactosyl-N-acetylglucosaminide 4-alpha-L-fucosyltransferase
EC numbers: 2.4.1.65 (3-galactosyl-N-acetylglucosaminide 4-alpha-L-fucosyltransferase)
Source identifiers: MetaCyc RXN-18247, ModelSEED rxn46888
MetaNetX MNXR121537
